Enah (MGI:MGI:108360)
Organism: Mus musculus
Type: Gene Ontology causal activity model

Annotated activities:
- Enah has SH3 domain binding [PMID 9126384]
- Enah acts causally upstream of or within axon guidance (occurs in future spinal cord) [PMID 15371503]
- Enah acts causally upstream of or within actin polymerization or depolymerization [PMID 8861907]
- Enah acts causally upstream of or within axon guidance (occurs in telencephalon) [PMID 15371503]
- Enah acts causally upstream of or within axon guidance [PMID 10069337]
- Enah acts causally upstream of or within cellular response to leukemia inhibitory factor [PMID 20439489]
- Enah acts causally upstream of or within neural tube closure [PMID 10069337]
- Enah acts causally upstream of or within axon guidance (occurs in optic chiasma) [PMID 15371503]
- Enah acts causally upstream of or within actin cytoskeleton organization (occurs in neural tube; occurs in columnar/cuboidal epithelial cell) [PMID 15371503]
- Enah has protein binding; input Abi1 [PMID 12672821]
- Enah has protein binding; input Src [PMID 8861907]
- Enah has protein binding; input Apbb1 [PMID 9407065]
- Enah has protein binding; input Abl1 [PMID 8861907]
- Enah has protein binding; input Fat1 [PMID 15148305]
Other statements:
- Enah (located in actin cytoskeleton) [PMID 10069337]
- Enah (located in filopodium (part of CNS neuron (sensu Vertebrata); part of hippocampus)) [PMID 10069337]
- Enah (located in filopodium) [PMID 15148305]
- Enah (located in lamellipodium) [PMID 15148305]
- Enah (located in stress fiber) [PMID 8861907]